iron(III) salmochelin esterase
Rhea reaction RHEA:60388

Enzyme classification: EC 3.1.1.109, iron(III) salmochelin esterase
Equation: Fe(III)-di(C-5-deoxy-beta-D-glucosyl)-enterobactin + H2O = Fe(III)-{N-(2,3-dihydroxybenzoyl)-L-seryl-[N-(C-5-[deoxy-beta-D-glucosyl]-2,3-dihydroxybenzoyl)-L-serine]2} + H(+)
Left side:
- Fe(III)-di(C-5-deoxy-beta-D-glucosyl)-enterobactin [Fe(III)-di(C-5-deoxy-β-D-glucosyl)-enterobactin(3−)]: CHEBI:143771; formula C42H41FeN3O25, charge -3; SMILES O=C1N[C@H]2COC(=O)[C@@H]3COC(=O)[C@H](COC2=O)NC(=O)c2cc([C@@H]4O[C@H](CO)[C@@H](O)[C@H](O)[C@H]4O)cc4c2O[Fe-3]25(Oc6cccc1c6O2)(O4)Oc1cc([C@@H]2O[C@H](CO)[C@@H](O)[C@H](O)[C@H]2O)cc(c1O5)C(=O)N3
- H2O [water]: CHEBI:15377; formula H2O, charge 0; SMILES O
Right side:
- Fe(III)-{N-(2,3-dihydroxybenzoyl)-L-seryl-[N-(C-5-[deoxy-beta-D-glucosyl]-2,3-dihydroxybenzoyl)-L-serine]2} [Fe(III)-{N-(2,3-dihydroxybenzoyl)-L-seryl-[N-(C-5-[deoxy-β-D-glucosyl]-2,3-dihydroxybenzoyl)-L-serine]2}(4−)]: CHEBI:143773; formula C42H42FeN3O26, charge -4; SMILES O=C1N[C@H](C(=O)[O-])COC(=O)[C@@H]2COC(=O)[C@H](CO)NC(=O)c3cccc4c3O[Fe-3]35(Oc6cc([C@@H]7O[C@H](CO)[C@@H](O)[C@H](O)[C@H]7O)cc1c6O3)(O4)Oc1cc([C@@H]3O[C@H](CO)[C@@H](O)[C@H](O)[C@H]3O)cc(c1O5)C(=O)N2
- H(+) [hydron]: CHEBI:15378; formula H, charge 1; SMILES [H+]
Reaction SMILES (left to right): [H][C@]12COC(=O)[C@]3([H])COC(=O)[C@]([H])(COC1=O)NC(=O)C1=C4O[Fe-3]56(OC7=CC=CC(=C7O5)C(=O)N2)(OC4=CC([C@@H]2O[C@H](CO)[C@@H](O)[C@H](O)[C@H]2O)=C1)OC1=CC([C@@H]2O[C@H](CO)[C@@H](O)[C@H](O)[C@H]2O)=CC(=C1O6)C(=O)N3.[H]O[H]>>O=C1N[C@H](C(=O)[O-])COC(=O)[C@@H]2COC(=O)[C@H](CO)NC(=O)C3=C4O[Fe-3]56(OC7=CC([C@@H]8O[C@H](CO)[C@@H](O)[C@H](O)[C@H]8O)=CC1=C7O5)(OC4=CC=C3)OC1=CC([C@@H]3O[C@H](CO)[C@@H](O)[C@H](O)[C@H]3O)=CC(=C1O6)C(=O)N2.[H+]
Status: approved, chemically balanced.
Cross-references: MetaCyc RXN-20021

Enzymes curated in Swiss-Prot (1 proteins, 1 organisms):
- Escherichia coli O6:H1 (strain CFT073 / ATCC 700928 / UPEC): iroD, Iron(III) salmochelin esterase (A0A0H2V660; experimental; PMID:16076215)

Literature: PMID:16076215
